Organism: Homo sapiens

Regulation collected from pathway and interaction resources:
- Signalling regulators without a cited paper, each acts on [this gene product]: PRKCA [PhosphoSite, iPTMnet]
- Phosphorylation at Ser366 by PRKCA [PhosphoSite]

Intercellular roles and location: extracellular, intracellular, plasma membrane

Target: RSC1A1
Identifier: Q92681
Protein name: Regulatory solute carrier protein family 1 member 1